small nucleolar RNA SNORA48
KEGG ortholog K26342
Symbol: SNORA48, ACA48

Genes in model organisms:
Homo sapiens (human): SNORA48B, 124900184, 124900227, 124900244, 124900330, 124900363, 124900364, 124900379, 124900409, 124900532, 124900533, SNORA48
Mus musculus (house mouse): Gm23168, Gm57514, Gm57516, Gm57517, Gm24727, Gm24262, Gm57541, Gm57547, Gm57548, Gm25117, Gm57565, Gm57567, Gm57569, Gm57574, Gm25291, Gm22988, Gm25113, Gm57581, Gm57582, Gm57583, Gm57592, Gm57599, Gm57617, Gm57618, Gm57622, Gm24879, Gm57638, Gm57640, Gm23123, Gm24475, Gm57653, Gm57655, Gm57666, Gm57668, Gm57671, Gm57672, Gm57673, Gm57675, Gm23598, Gm57694, Gm57699, Gm24780, Gm57708, Gm57710, Gm57711, Gm57712, Gm57726, Gm23993, Gm57738, Gm57741, Gm57753, Gm57754, Gm23339, Gm57760
Rattus norvegicus (rat): 120093428, 120093429, 120093431, 120093433, 120093434, 120093435, 120093965, 120093966, 120093967, 120093968, 120093969, 120093970, 120093971, 120093972, 120093975, 120093976, 120093977, 120094476, 120094477, 120094478, 120094479, 120094480, 120094484, 120094899, 120094900, 120094901, 120094902, 120094904, 120094906, 120094908, 120095433, 120095434, 120095435, 120095436, 120095437, 120095439, 120095440, 120095441, 120095442, 120095740, 120095741, 120095743, 120096393, 120096796, 120096797, 120096798, 120097228, 120097229, 120097230, 120097591, 120097592, 120097593, 120097594, 120097595, 120097981, 120097982, 120097983, 120097984, 120097985, 120097986, 120098369, 120098370, 120098371, 120098372, 120099076, 120099077, 120099467, 120099468, 120099470, 120099471, 120099472, 120099473, 120099474, 120099475, 120099476, 120099477, 120099479, 120099481, 120099482, 120099483, 120100397, 120100399, 120100400, 120100401, 120100402, 120100403, 120100404, 120100405, 120100406, 120100407, 120100408, 120100410, 120101258, 120101259, 120101261, 120101262, 120101263, 120101264, 120101265, 120101266, 120101267, 120101268, 120101269, 120101270, 120101271, 120101272, 120101274, 120101275, 120101276, 120101278, 120102022, 120102024, 120102025, 120102026, 120102027, 120102028, 120102029, 120102030, 120102031, 120102032, 120102036, 120102038, 120102645, 120102647, 120102648, 120102649, 120102650, 120102651, 120102652, 120102653, 120102654, 120102656, 120103288, 120103290, 120103291
